Organism: Homo sapiens
Assembly: Heteroheptamer

Components:
- UniProt M17910, 1 copy
- SNRPB (Small nuclear ribonucleoprotein-associated proteins B and B', UniProt P14678), 1 copy
- SNRPE (Small nuclear ribonucleoprotein E, UniProt P62304), 1 copy
- SNRPF (Small nuclear ribonucleoprotein F, UniProt P62306), 1 copy
- SNRPG (Small nuclear ribonucleoprotein G, UniProt P62308), 1 copy
- SNRPD3 (Small nuclear ribonucleoprotein Sm D3, UniProt P62318), 1 copy
- LSM11 (U7 snRNA-associated Sm-like protein LSm11, UniProt P83369), 1 copy
- LSM10 (U7 snRNA-associated Sm-like protein LSm10, UniProt Q969L4), 1 copy

Reactome: R-HSA-110762
Evidence: biological system reconstruction evidence based on inference from background scientific knowledge used in manual assertion (ECO:0005547)
References: PMID 15526162, PMID 31819999, PMID 32029631

Complex: U7 small nuclear ribonucleoprotein complex
Complex Portal accession: CPX-2705
Also called: U7 snRNP-specific Sm core complex; U7-specific Sm/Lsm complex

Essential role in histone pre-mRNA splicing. The heteroheptameric complex forms on binding to a conserved Sm site [consensus AU(4-6)G] found in single-stranded regions of U7 snRNA.U7 snRNA is produced in the nucleus by RNA polymerase II and exported to the cytoplasm, where the Sm proteins bind and promote the hypermethylation of the N7-monomethyl guanosine cap at their 5'-ends, to produce the 2,2,7-trimethyl guanosine cap structure.

Properties: Sm/Lsm proteins contain an N-terminal alpha-helix followed by a strongly bent five-stranded beta-sheet. Strand beta-5 of each Sm protein is paired with strand beta-4 of the clockwise neighbour, while its beta-4 strand is paired with strand beta-5 of the counterclockwise neighbour. Phosphates, riboses and bases of the Sm site nucleotides are arranged in three concentric circles, with the phosphates forming the inner surface of a pore and the bases radiating outwards and lying in pockets provided by the Sm proteins. The seven Sm/Lsm proteins have unique N and C terminal tails that enable distinct interactions with different snRNAs, with snRNA passing through the Sm ring in a wheel and spoke-type arrangement.

Gene Ontology: U7 snRNP (GO:0005683); nuclear histone mRNA catabolic process (GO:0071045); 7-methylguanosine cap hypermethylation (GO:0036261)